Organelle biogenesis and maintenance

Organism: Homo sapiens
Source: Reactome R-HSA-1852241; GO: organelle organization (GO:0006996)

Sub-pathways:
- Cilium Assembly
- Mitochondrial biogenesis

This module describes the biogenesis of organelles. Organelles are subcellular structures of distinctive morphology and function. The organelles of human cells include: mitochondria, endoplasmic reticulum, Golgi apparatus, vacuoles, nucleus, (auto)phagosome, centriole, lysosome, melanosome, myofibril, nucleolus, peroxisome, cilia (in some cell types), proteasome, ribsome, and transport vesicles.
References, PMID: 16103713, 8608592

Genes (sub-pathways included) (282): ACSS2, ACTR1A, AHI1, AKAP9, ALAS1, ALMS1, APOO, APOOL, ARF4, ARL13B, ARL3, ARL6, ASAP1, ATAT1, ATF2, ATP5F1A, ATP5F1B, ATP5F1C, ATP5F1D, ATP5F1E, ATP5MC1, ATP5MC2, ATP5MC3, ATP5ME, ATP5MF, ATP5MG, ATP5MJ, ATP5MK, ATP5PB, ATP5PD, ATP5PF, ATP5PO, ATP6, ATP8, B9D1, B9D2, BBIP1, BBS1, BBS10, BBS12, BBS2, BBS4, BBS5, BBS7, BBS9, C2CD3, CALM1, CAMK4, CARM1, CC2D2A, CCP110, CCT2, CCT3, CCT4, CCT5, CCT8, CDK1, CDK5RAP2, CEP131, CEP135, CEP152, CEP162, CEP164, CEP192, CEP250, CEP290, CEP41, CEP43, CEP57, CEP63, CEP70, CEP72, CEP76, CEP78, CEP83, CEP89, CEP97, CETN2, CHCHD3, CHCHD6, CHD9, CKAP5, CLASP1, CNGA2, CNGA4, CNGB1, CNTRL, CPAP, CREB1, CREBBP, CRTC1, CRTC2, CRTC3, CSNK1D, CSNK1E, CYCS, CYS1, DCTN1, DCTN2, DCTN3, DMAC2L, DNAJC11, DYNC1H1, DYNC1I2, DYNC2H1, DYNC2I1, DYNC2I2, DYNC2LI1, DYNLL1, DYNLL2, DYNLRB1, DYNLRB2, DYNLT2, DYNLT2B, DYNLT5, ESRRA, EXOC1, EXOC2, EXOC3, EXOC4, EXOC5, EXOC6, EXOC7, EXOC8, FBF1, GABPA, GABPB1, GBF1, GLUD1, GLUD2, HAUS1, HAUS2, HAUS3, HAUS4, HAUS5, HAUS6, HAUS7, HAUS8, HCFC1, HDAC3, HDAC6, HELZ2, HSP90AA1, HSPA9, IDH2, IFT122, IFT140, IFT172, IFT20, IFT22, IFT25, IFT27, IFT38, IFT43, IFT46, IFT52, IFT54, IFT56, IFT57, IFT70A, IFT70B, IFT74, IFT80, IFT81, IFT88, IMMT, INPP5E, IQCB1, KIF17, KIF24, KIF3A, KIF3B, KIF3C, KIFAP3, LZTFL1, MAPK11, MAPK12, MAPK14, MAPRE1, MARK4, MCHR1, MED1, MEF2C, MEF2D, MICOS10, MICOS13, MKKS, MKS1, MTERF1, MTX1, MTX2, NCOA1, NCOA2, NCOA6, NCOR1, NDE1, NEDD1, NEK2, NINL, NPHP1, NPHP3, NPHP4, NR1D1, NRF1, ODF2, OFD1, PAFAH1B1, PCM1, PCNT, PDE6D, PERM1, PKD1, PKD2, PLK1, PLK4, POLG2, POLRMT, PPARA, PPARGC1A, PPARGC1B, PPP2R1A, PPRC1, PRKAA2, PRKAB1, PRKAB2, PRKACA, PRKAG1, PRKAG2, PRKAG3, PRKAR2B, RAB11A, RAB11FIP3, RAB3IP, RAB8A, RHO, RP2, RPGRIP1L, RXRA, SAMM50, SCLT1, SDCCAG8, SEPTIN2, SFI1, SIRT3, SIRT4, SIRT5, SMARCD3, SMO, SOD2, SSBP1, SSNA1, SSTR3, TBL1X, TBL1XR1, TCP1, TCTN1, TCTN2, TCTN3, TFAM, TFB1M, TFB2M, TGS1, TMEM11, TMEM216, TMEM67, TNPO1, TRIP11, TTBK2, TTC21B, TTC8, TUBA1A, TUBA4A, TUBB, TUBB4A, TUBB4B, TUBG1, TWNK, UNC119B, WDR19, WDR35, YWHAE, YWHAG